# Klk5
Organism: Mus musculus

Receptors in cell-cell communication lists:
1. F2rl1 (Proteinase-activated receptor 2): listed by CellChatDB v2; KLK signalling; secreted signaling; PMID 35102281, 33543017